Kdm4c (MGI:MGI:1924054)
GO-CAM causal activity model. Organism: Mus musculus.

Annotated activities:
- Kdm4c has histone H3K9 demethylase activity [direct assay, mutant phenotype: PMID 16738407, PMID 17938240]
- Kdm4c has histone demethylase activity [direct assay: PMID 19144645]
- Kdm4c acts causally upstream of or within stem cell population maintenance [genetic interaction: PMID 17938240]
- Kdm4c acts causally upstream of or within regulation of stem cell differentiation [direct assay: PMID 17938240]
- Kdm4c acts causally upstream of or within regulation of gene expression [mutant phenotype: PMID 19696013]
- Kdm4c acts causally upstream of or within blastocyst formation [mutant phenotype: PMID 19696013]
Other statements:
- Kdm4c (located in pericentric heterochromatin) [direct assay: PMID 16738407]